Relations of Homo sapiens OR5V1 in Comparative Toxicogenomics Database, through Pathway Commons

OR5V1 is affected by Arsenic [PMID 25304211]; Vitamin E [PMID 19244175]; aflatoxin B1 [PMID 27153756]; benzo[a]pyrene [PMID 27901495]; cadmium atom [PMID 35301059]; crocidolite asbestos [PMID 17331233]; sodium arsenite [PMID 25879800]; valproic acid [PMID 29154799].